tetraspanin-32
KEGG ortholog K17359
Symbol: TSPAN32

Genes in model organisms
- Homo sapiens (human): TSPAN32
